Reaction: formate + 3 NADP(+) + 4,4-dimethylcholesta-8,14,24-trienol + 4 H2O = 3 O2 + lanosterol + 3 NADPH
Not balanced or not checked.
Compounds:
- formate (MNXM39; chebi:15740), CHO2, charge -1, SMILES [H]C(=O)[O-]
- NADP(+) (MNXM5; chebi:58349), C21H25N7O17P3, charge -3, SMILES NC(=O)C1=CC=C[N+]([C@@H]2O[C@H](COP(=O)([O-])OP(=O)([O-])OC[C@H]3O[C@@H](N4C=NC5=C4N=CN=C5N)[C@H](OP(=O)([O-])[O-])[C@@H]3O)[C@@H](O)[C@H]2O)=C1
- 4,4-dimethylcholesta-8,14,24-trienol (MNXM726168; seedM:cpd15209)
- H2O (WATER; mnx:WATER), H2O, charge 0, SMILES [H]O[H]
- O2 (MNXM735438; chebi:15379), O2, charge 0, SMILES O=O
- lanosterol (MNXM736942; chebi:16521), C30H50O, charge 0, SMILES CC(C)=CCC[C@@H](C)[C@H]1CC[C@@]2(C)C3=C(CC[C@]12C)[C@@]1(C)CC[C@H](O)C(C)(C)[C@@H]1CC3
- NADPH (MNXM738702; chebi:57783), C21H26N7O17P3, charge -4, SMILES NC(=O)C1=CN([C@@H]2O[C@H](COP(=O)([O-])OP(=O)([O-])OC[C@H]3O[C@@H](N4C=NC5=C4N=CN=C5N)[C@H](OP(=O)([O-])[O-])[C@@H]3O)[C@@H](O)[C@H]2O)C=CC1

The same reaction in each source database:
- ModelSEED: 3 NADPH + 3 O2 + 2 H+ + Lanosterol = 4 H2O + 3 NADP + Formate + 4,4-dimethylcholesta-8,14,24-trienol

Names: cytochrome P450 lanosterol 14-alpha-demethylase (NADP); LNS14DM; cytochrome P450 lanosterol 14-alpha-demethylase

Source identifiers: ModelSEED rxn09617
MetaNetX MNXR145450
